Digalactosyldiacylglycerol (1-(9Z,12Z)-octadecadienoyl,2-hexadecanoyl, 18:2(9Z,12Z)/16:0) (cpd30240) in ModelSEED biochemistry

Formed in:
- 4 NADPH + O2 + Oxidizedferredoxin + Digalactosyldiacylglycerol (1-(9Z)-octadecenoyl,2-hexadecanoyl, 18:1(9Z)/16:0) <=> 2 H2O + 4 NADP + Reducedferredoxin + Digalactosyldiacylglycerol (1-(9Z,12Z)-octadecadienoyl,2-hexadecanoyl, 18:2(9Z,12Z)/16:0) (rxn34925)
Consumed in:
- 4 NADPH + O2 + Oxidizedferredoxin + Digalactosyldiacylglycerol (1-(9Z,12Z)-octadecadienoyl,2-hexadecanoyl, 18:2(9Z,12Z)/16:0) <=> 2 H2O + 4 NADP + Reducedferredoxin + Digalactosyldiacylglycerol (1-(9Z,12Z)-octadecadienoyl,2-(7Z)-hexadecenoyl, 18:2(9Z,12Z)/16:1(7Z)) (rxn34897)
- H2O + Digalactosyldiacylglycerol (1-(9Z,12Z)-octadecadienoyl,2-hexadecanoyl, 18:2(9Z,12Z)/16:0) <=> Galactose + Monogalactosyldiacylglycerol (1-(9Z,12Z)-octadecadienoyl,2-hexadecanoyl, 18:2(9Z,12Z)/16:0) (rxn34903)
- 4 NADPH + O2 + Oxidizedferredoxin + Digalactosyldiacylglycerol (1-(9Z,12Z)-octadecadienoyl,2-hexadecanoyl, 18:2(9Z,12Z)/16:0) <=> 2 H2O + 4 NADP + Reducedferredoxin + Digalactosyldiacylglycerol (1-(9Z,12Z,15Z)-octadecatrienoyl,2-hexadecanoyl, 18:3(9Z,12Z,15Z)/16:0) (rxn34918)